EC 1.14.13.153: (+)-sabinene 3-hydroxylase (BRENDA)

Protein:
- Salvia officinalis [Karp 1987]

Natural substrates and products:
- (+)-sabinene + NADPH + H+ + O2 -> (+)-cis-sabinol + NADP+ + H2O; Salvia officinalis [Karp 1987]

Substrates and products:
- (+)-sabinene + NADPH + H+ + O2 -> (+)-cis-sabinol + NADP+ + H2O (the hydroxylase is highly specific for (+)-sabinene as substrate. Addition of sabinene to solubilized microsomes provides a typical type I binding spectrum; product: GC product analysis); Salvia officinalis [Karp 1987]

Cofactors:
- NADPH; Salvia officinalis [Karp 1987]

Metals and ions:
- no effect on enzyme activity by 1-10 mM of Mg2+, Mn2+, Ca2+, Cu2+, and Fe2+; Salvia officinalis [Karp 1987]

Activators (+):
- FAD (exogenous, activates the enzyme slightly); Salvia officinalis [Karp 1987]
- FMN (exogenous, activates the enzyme); Salvia officinalis [Karp 1987]
- octyl beta-D-glucoside (35% activation at 0.12% detergent, complete inhibition at 0.48% detergent); Salvia officinalis [Karp 1987]
- sodium cholate (40% activation at 0.30% detergent, 17% inhibition at 0.48% detergent); Salvia officinalis [Karp 1987]
- Zwittergent 3-08 (12% activation at 0.24% detergent); Salvia officinalis [Karp 1987]

Inhibitors (-):
- CO (photoreversible inhibition); Salvia officinalis [Karp 1987]
- NADP+ (NADP+ competitively inhibits P-450-dependent reactions, 40-45% inhibition of hydroxylation at 2 mM); Salvia officinalis [Karp 1987]
- octyl beta-D-glucoside (35% activation at 0.12% detergent, complete inhibition at 0.48% detergent); Salvia officinalis [Karp 1987]
- sodium cholate (40% activation at 0.30% detergent, 17% inhibition at 0.48% detergent); Salvia officinalis [Karp 1987]
- sodium deoxycholate (80% inhibition at 0.06% detergent); Salvia officinalis [Karp 1987]
- sodium taurocholate (13% inhibition at 0.30% detergent); Salvia officinalis [Karp 1987]
- sodium taurodeoxycholate (91% inhibition at 0.06% detergent); Salvia officinalis [Karp 1987]

Function:
- (+)-sabinene is a major olefinic constituent of the volatile oil of immature Salvia oficinalis; Salvia officinalis [Karp 1987]
- evolution (the enzyme is a cytochrome P-450-dependent mixed function oxygenase and belongs to the cytochrome P450 oxygenase family); Salvia officinalis [Karp 1987]
- metabolism (the enzyme catalyzes the synthesis of (+)-cis-sabinol, which is a key step in the biosynthesis of C3-oxygenated thujane monoterpenes, overview); Salvia officinalis [Karp 1987]

Localisation:
- microsome (localization of sabinene hydroxylase in sage leaf homogenates by differential centrifugation indicated that activity is restricted to light membranes); Salvia officinalis [Karp 1987]

Source tissue:
- epidermis; Salvia officinalis [Karp 1987]
- leaf; Salvia officinalis [Karp 1987]
- seedling (etiolated); Salvia officinalis [Karp 1987]

pH optimum:
- 7.4; Salvia officinalis [Karp 1987]

pH range:
- 6.8-8.6 (50% of maximal activity at pH 6.8 and pH 8.6); Salvia officinalis [Karp 1987]

Temperature optimum:
- 20 °C (assay at); Salvia officinalis [Karp 1987]

References:
[Karp 1987] Karp, F.; Harris, J.; Croteau, R. Metabolism of monoterpenes: Demonstration of the hydroxylation of (+)-sabinene to (+)-cis-sabinol by an enzyme preparation from sage (Salvia officinalis) leaves (1987), Arch. Biochem. Biophys., 256, 179-193.